RAD52 (SGD:S000004494)
Organism: Saccharomyces cerevisiae S288C
Type: Gene Ontology causal activity model

Annotated activities:
- RAD52 has DNA strand exchange activity [PMID 15205482]
- RAD52 has DNA/DNA annealing activity [PMID 27362509]
- RAD52 acts in double-strand break repair via break-induced replication [PMID 17096599]
- RAD52 acts in DNA damage tolerance [PMID 7038396]
- RAD52 acts in double-strand break repair via single-strand annealing [PMID 11606529]
- RAD52 acts in meiotic joint molecule formation [PMID 18313389]
- RAD52 acts in DNA recombinase assembly [PMID 11459983]
- RAD52 acts in double-strand break repair via homologous recombination [PMID 24190138]
- RAD52 acts in telomere maintenance via recombination [PMID 25822194]
- RAD52 acts in DNA amplification [PMID 23271978]
- RAD52 acts in mitochondrial DNA repair [PMID 26540255]
Other statements:
- RAD52 (located in nuclear chromosome) [PMID 12766777]
- RAD52 (located in nucleus) [PMID 22842922]